Reaction: PMF (MNXM01) [side 1] + His-Met (MNXM126513) [side 1] = PMF (MNXM01) [side 2] + His-Met (MNXM126513) [side 2]
Mass and charge balanced. Transport between compartments.
Compounds:
- PMF (MNXM01; mnx:PMF), H, charge 1, SMILES [H+]
- His-Met (MNXM126513; chebi:74053), C11H18N4O3S, charge 0, SMILES CSCC[C@H](NC(=O)[C@@H](N)CC1=CNC=N1)C(=O)O

The same reaction in each source database:
- BiGG: H+ [cytosol] + Histidyl-Methionine [cytosol] = H+ [extracellular] + Histidyl-Methionine [extracellular]
- VMH: h [extracellular] + Histidyl-Methionine [extracellular] => h [cytosol] + Histidyl-Methionine [cytosol]

Names: Transport of HisMet, Extracellular

Source identifiers: BiGG HISMETt, VMH HISMETt
MetaNetX MNXR158218
